Histidine Metabolism in Escherichia coli SE15
Subsystem of iECSF_1327, a genome-scale metabolic model of Escherichia coli SE15. It holds 10 reactions and 9 genes.

1. Phosphoribosylpyrophosphate synthetase, EC 2.7.6.1
   ATP + Alpha-D-Ribose 5-phosphate <-> AMP + H+ + 5-Phospho-alpha-D-ribose 1-diphosphate  (cytosol)
   Genes: ECSF_1183

2. ATP phosphoribosyltransferase, EC 2.4.2.17
   ATP + 5-Phospho-alpha-D-ribose 1-diphosphate -> Diphosphate + 1-(5-Phosphoribosyl)-ATP  (cytosol)
   Genes: ECSF_1909

3. Phosphoribosyl-ATP pyrophosphatase, EC 3.6.1.31
   H2O + 1-(5-Phosphoribosyl)-ATP -> H+ + Diphosphate + 1-(5-Phosphoribosyl)-AMP  (cytosol)
   Genes: ECSF_1916

4. Phosphoribosyl-AMP cyclohydrolase, EC 3.5.4.19
   H2O + 1-(5-Phosphoribosyl)-AMP -> 1-(5-Phosphoribosyl)-5-[(5-phosphoribosylamino)methylideneamino]imidazole-4-carboxamide  (cytosol)
   Genes: ECSF_1916

5. 1-(5-phosphoribosyl)-5-[(5-phosphoribosylamino)methylideneamino)imidazole-4-carboxamide isomerase, EC 5.3.1.16
   1-(5-Phosphoribosyl)-5-[(5-phosphoribosylamino)methylideneamino]imidazole-4-carboxamide <-> 5-[(5-phospho-1-deoxyribulos-1-ylamino)methylideneamino]-1-(5-phosphoribosyl)imidazole-4-carboxamide  (cytosol)
   Genes: ECSF_1914

6. Imidazole-glycerol-3-phosphate synthase, EC 4.1.3.-, 2.4.2.-
   L-Glutamine + 5-[(5-phospho-1-deoxyribulos-1-ylamino)methylideneamino]-1-(5-phosphoribosyl)imidazole-4-carboxamide -> 5-Amino-1-(5-Phospho-D-ribosyl)imidazole-4-carboxamide + D-erythro-1-(Imidazol-4-yl)glycerol 3-phosphate + L-Glutamate + H+  (cytosol)
   Genes: ECSF_1913 and ECSF_1915

7. Imidazoleglycerol-phosphate dehydratase, EC 4.2.1.19
   D-erythro-1-(Imidazol-4-yl)glycerol 3-phosphate -> H2O + 3-(Imidazol-4-yl)-2-oxopropyl phosphate  (cytosol)
   Genes: ECSF_1912

8. Histidinol-phosphate transaminase, EC 2.6.1.9
   L-Glutamate + 3-(Imidazol-4-yl)-2-oxopropyl phosphate -> 2-Oxoglutarate + L-Histidinol phosphate  (cytosol)
   Genes: ECSF_1911

9. Histidinol-phosphatase, EC 3.1.3.15
   H2O + L-Histidinol phosphate -> L-Histidinol + Phosphate  (cytosol)
   Genes: ECSF_1912

10. Histidinol dehydrogenase, EC 1.1.1.23
   H2O + L-Histidinol + 2 Nicotinamide adenine dinucleotide -> 3 H+ + L-Histidine + 2 Nicotinamide adenine dinucleotide - reduced  (cytosol)
   Genes: ECSF_1910

Genes: ECSF_1909, ECSF_1910, ECSF_1912, ECSF_1913, ECSF_1915, ECSF_1911, ECSF_1183, ECSF_1916, ECSF_1914